MNXR200341: reaction in the MetaNetX namespace

Reaction: malonyl-CoA (MNXM1106093) + (4E)-5-(3,4-dihydroxyphenyl)-3-oxopent-4-enoyl-CoA (MNXM1560049) = CO2 (MNXM13) + 2 CoA (MNXM727276) + hispidin (MNXM738258)
Mass and charge balanced.

The same reaction in each source database:
- MetaCyc RXN-23869: malonyl-CoA + (4E)-5-(3,4-dihydroxyphenyl)-3-oxopent-4-enoyl-CoA => hispidin + CO2 + 2 coenzyme A
